Caption: Bile acid synthesis. Bile acids are synthesized from cholesterol in the liver through two pathways: the classic pathway and the alternative pathway. In human liver, bile acid synthesis mainly produces two primary bile acids, cholic acid (CA), and chenodeoxycholic acid (CDCA). Key regulatory enzymes in both pathways are indicated. CYP7A1 catalyzes the first the rate-limiting step in the classic pathway to convert cholesterol into 7α-hydroxycholesterol, while CYP27A1 initiates the alternative pathway by converting cholesterol into 27-hydroxycholesterol, which is then 7α-hydroxylated by oxysterol 7α-hydroxylase (CYP7B1). CYP8B1 regulates the cholic acid synthesis in the classic pathway. In the intestine, primary bile acid CA and CDCA are dehydroxylated at the 7α-position by the bacterial enzymes to produce the secondary bile acids, deoxycholic acid (DCA), and lithocholic acid (LCA), respectively.
Paper: Regulation of Bile Acid and Cholesterol Metabolism by PPARs. Tiangang Li, et al. PPAR Res. 2009;2009:501739. PMC2712638, F1
Pathway figure: Bile acid synthesis
